Kinetic measurements of one enzymatic reaction
Homo sapiens: prostaglandin-I synthase (EC 5.3.99.4), PTGIS (Q16647). Source: Characterization of heme environment and mechanism of peroxide bond cleavage in human prostacyclin synthase (PMID 16406803).
  - forward direction; tissue aorta

Reaction: Clotrimazole + PGIS <-> Enzyme-ligand complex (SABIO-RK)